Curated lipid reactions of one Mus musculus enzyme (SwissLipids):

- malonyl-CoA + H+ + (9Z)-octadecenoyl-CoA => CoA + CO2 + 3-oxo-(11Z)-eicosenoyl-CoA [RHEA:36512]
- H+ + (9Z,12Z)-octadecadienoyl-CoA + malonyl-CoA => 3-oxo-(11Z,14Z)-eicosadienoyl-CoA + CoA + CO2 [RHEA:36504]

Name of this entry: Elovl5 (Very long chain fatty acid elongase 5, Q8BHI7), Mus musculus.